Reaction: H2O + Butyl 4-aminobenzoate <-> 4-Aminobenzoate + Butanol (SABIO-RK)
MetaNetX Reaction: MNXR130866

Homo sapiens: carboxylesterase (EC 3.1.1.1), CES2 (O00748). Source: Substrate specificity of carboxylesterase isozymes and their contribution to hydrolase activity in human liver and small intestine (PMID 16837570).
  Butyl 4-aminobenzoate + H2O => Butanol + 4-Aminobenzoate; tissue small intestine; rate law Michaelis-Menten; recombinant; pH 7.4, 37 °C; Km(Butyl 4-aminobenzoate) 0.00011 ± 3.37e-05 M, Vmax/Km(Butyl 4-aminobenzoate) 0.0003417 l g^-1 s^-1, Vmax 3.75e-08 ± 1.5e-08 mol s^-1 g^-1, concentration(unknown compound) 0.025 mg/ml, concentration(Butyl 4-aminobenzoate) 1e-05 to 0.0005 M
Homo sapiens: carboxylesterase (EC 3.1.1.1), CES1 (P23141). Source: Substrate specificity of carboxylesterase isozymes and their contribution to hydrolase activity in human liver and small intestine (PMID 16837570).
  Butyl 4-aminobenzoate + H2O => 4-Aminobenzoate + Butanol; tissue liver; rate law Michaelis-Menten; recombinant; pH 7.4, 37 °C; concentration(Butyl 4-aminobenzoate) 1e-05 to 0.0005 M, Vmax/Km(Butyl 4-aminobenzoate) 0.0002933 l g^-1 s^-1, concentration(unknown compound) 0.045 mg/ml, Vmax 3.833e-08 ± 8.5e-09 mol s^-1 g^-1, Km(Butyl 4-aminobenzoate) 0.00013 ± 8.1e-07 M